2-Dehydro-2-deoxyphosphoheptanoate (cpd29981) in ModelSEED biochemistry

Formed in:
- H2O + Phosphoenolpyruvate + D-Erythrose4-phosphate <=> 2-Dehydro-2-deoxyphosphoheptanoate (rxn33960, EC 4.1.2.15)
Consumed in:
- 2-Dehydro-2-deoxyphosphoheptanoate <=> 5-Dehydroquinate (rxn33961, EC 4.6.1.3)